MNXR178650: Transport of alpha-L-arabinopyranose

Reaction: PMF (MNXM01) [side 1] + alpha-L-arabinopyanose (MNXM735720) [side 2] = PMF (MNXM01) [side 2] + alpha-L-arabinopyanose (MNXM735720) [side 1]
Mass and charge balanced. Transport between compartments.

The same reaction in each source database:
- ModelSEED rxn29097 (Transport of alpha-L-arabinopyranose; TRANS-RXN-40.cp): H+ [outside] + alpha-L-arabinopyranose [inside] = H+ [inside] + alpha-L-arabinopyranose [outside]
